# Repressible acid phosphatase (PHO5, YBR093C, UniProt P00635); also called P60

Organism: Saccharomyces cerevisiae S288C
EC: 3.1.3.2
Location: Secreted
General function: Involved in acid phosphatase activity
Specific function: Partially mediates extracellular nucleotide derived phosphate hydrolysis along with NPP1 and NPP2

## Reactions
Thiamine monophosphate + water => Thiamine + phosphate

## Pathways
Riboflavin metabolism (PW002443); Vitamin B1/Thiamine metabolism (PW002486); Riboflavin metabolism (ec00740)

## Metabolites
Flavin Mononucleotide; Thiamine monophosphate; Thiamine; Riboflavin; water; phosphate

## Gene Ontology
Function: catalytic activity; hydrolase activity; hydrolase activity, acting on ester bonds; phosphoric ester hydrolase activity; phosphatase activity; acid phosphatase activity

## References
PMID 6300772, PMID 6093051, PMID 7900426, PMID 7813418, PMID 3537710, PMID 14562106, PMID 16278456